MNXR113332: (+)-sabinene,NADPH:oxygen oxidoreductase (3-hydroxylating)

Reaction: (1R,5R)-sabinene + H(+) + O2 + NADPH = (1S,3R,5S)-sabinol + NADP(+) + H2O
Mass and charge balanced.
Compounds:
- (1R,5R)-sabinene (MNXM1370182; chebi:50029), C10H16, charge 0, SMILES C=C1CC[C@]2(C(C)C)C[C@H]12
- H(+) (MNXM1; mnx:PROTON), H, charge 1, SMILES [H+]
- O2 (MNXM735438; chebi:15379), O2, charge 0, SMILES O=O
- NADPH (MNXM738702; chebi:57783), C21H26N7O17P3, charge -4, SMILES NC(=O)C1=CN([C@@H]2O[C@H](COP(=O)([O-])OP(=O)([O-])OC[C@H]3O[C@@H](N4C=NC5=C4N=CN=C5N)[C@H](OP(=O)([O-])[O-])[C@@H]3O)[C@@H](O)[C@H]2O)C=CC1
- (1S,3R,5S)-sabinol (MNXM2569; chebi:15387), C10H16O, charge 0, SMILES C=C1[C@H](O)C[C@]2(C(C)C)C[C@H]12
- NADP(+) (MNXM5; chebi:58349), C21H25N7O17P3, charge -3, SMILES NC(=O)C1=CC=C[N+]([C@@H]2O[C@H](COP(=O)([O-])OP(=O)([O-])OC[C@H]3O[C@@H](N4C=NC5=C4N=CN=C5N)[C@H](OP(=O)([O-])[O-])[C@@H]3O)[C@@H](O)[C@H]2O)=C1
- H2O (WATER; mnx:WATER), H2O, charge 0, SMILES [H]O[H]
EC numbers: 1.14.13.153 ((+)-sabinene 3-hydroxylase)

The same reaction in each source database:
- KEGG R09935 ((+)-sabinene,NADPH:oxygen oxidoreductase (3-hydroxylating)): (+)-Sabinene + NADPH + H+ + Oxygen <=> (+)-cis-Sabinol + NADP+ + H2O
- MetaCyc RXN-12970: (+)-sabinene + NADPH + H+ + dioxygen => (+)-cis-sabinol + NADP+ + H2O
- Rhea 32499: (1R,5R)-sabinene + NADPH + O2 + H(+) = (1S,3R,5S)-sabinol + NADP(+) + H2O
- ModelSEED rxn16775 ((+)-sabinene,NADPH:oxygen oxidoreductase (3-hydroxylating); (+)-sabinene 3-hydroxylase; R09935): NADPH + O2 + H+ + (+)-Sabinene = H2O + NADP + (+)-cis-Sabinol
